MNXR145788: Nitrate reductase (Ubiquinol-8) (periplasm)

Reaction: PMF (MNXM01) [side 1] + nitrite (MNXM107) [side 1] + ubiquinone-8 (MNXM1368798) [side 1] + H2O (WATER) [side 1] = PMF (MNXM01) [side 2] + ubiquinol-8 (MNXM191) [side 1] + nitrate (MNXM732398) [side 1]
Mass and charge balanced. Transport between compartments.
Compounds:
- PMF (MNXM01; mnx:PMF), H, charge 1, SMILES [H+]
- nitrite (MNXM107; chebi:16301), NO2, charge -1, SMILES O=N[O-]
- ubiquinone-8 (MNXM1368798; chebi:61683), C49H74O4, charge 0, SMILES COC1=C(OC)C(=O)C(C/C=C(\C)CC/C=C(\C)CC/C=C(\C)CC/C=C(\C)CC/C=C(\C)CC/C=C(\C)CC/C=C(\C)CCC=C(C)C)=C(C)C1=O
- H2O (WATER; mnx:WATER), H2O, charge 0, SMILES [H]O[H]
- ubiquinol-8 (MNXM191; chebi:61682), C49H76O4, charge 0, SMILES COC1=C(O)C(C)=C(C/C=C(\C)CC/C=C(\C)CC/C=C(\C)CC/C=C(\C)CC/C=C(\C)CC/C=C(\C)CC/C=C(\C)CCC=C(C)C)C(O)=C1OC
- nitrate (MNXM732398; chebi:17632), NO3, charge -1, SMILES O=[N+]([O-])[O-]
EC numbers: 1.7.99.4 (Transferred entry: 1.7.1.1, 1.7.1.2, 1.7.1.3, 1.7.5.1, 1.7.7.2 and 1.9.6.1)

The same reaction in each source database:
- ModelSEED rxn09001 (Nitrate reductase (Ubiquinol-8) (periplasm); NO3R1pp; Nitrate reductase (Ubiquinol-8)): H+ [outside] + Nitrate [inside] + Ubiquinol-8 [inside] = H2O [inside] + Nitrite [inside] + Ubiquinone-8 [inside]
- ModelSEED rxn10120 (Nitrate reductase (Ubiquinol-8); NO3R1): H+ [outside] + Nitrate [inside] + Ubiquinol-8 [inside] = H2O [inside] + Nitrite [inside] + Ubiquinone-8 [inside]
